EC 2.7.1.142: glycerol-3-phosphate--glucose phosphotransferase

Reaction catalysed:
- sn-glycerol 3-phosphate + D-glucose = D-glucose 6-phosphate + glycerol
Comments:
- Involved in the anaerobic metabolism of sugars in the bloodstream of trypanosomes.
Class: Transferases (EC 2.-.-.-) > Transferring phosphorus-containing groups (EC 2.7.-.-) > Phosphotransferases with an alcohol group as acceptor (EC 2.7.1.-)
Rhea reactions: sn-glycerol 3-phosphate + D-glucose = D-glucose 6-phosphate + glycerol (RHEA:21288)
